Caption: Chemical structures of potential autophagy-related drugs for SARS-CoV-2 infection. The drugs were divided in three groups according to their effects on the autophagy signaling pathway and possible effect against SARS-CoV-2 infection. The lysosomotropic agents (1) can prevent coronavirus infection by alkalinizing the acid pH in the endolysosomal system; some examples are chloroquine, hydroxychloroquine, azithromycin, artemisinin, two-pore channel antagonists (such as tetrandrine and ned-19) and imatinib. The protease inhibitors/antiviral agents (2) can inhibit the proteolytic cleavage of the spike coronavirus protein, which is necessary for viral entry into host cells; some examples are camostat mesylate, lopinavir, ritonavir, umifenovir and teicoplanin. The third group is composed by PI3K/AKT/mTOR signaling pathways modulators (3), which can modulate intracellular pathways related to autophagy and coronavirus infection; some examples are the rapamycin, wortmannin, the anticoagulant heparin, the glucocorticoid dexamethasone, losartan and cannabidiol. The figures for each chemical structure are from according to Wikimedia Commons (Public Domain).
Paper: Pharmacological Modulators of Autophagy as a Potential Strategy for the Treatment of COVID-19. Gustavo José da Silva Pereira, et al. Int J Mol Sci. 2021 Apr;22(8):4067. PMC8071111, F2
Pathway figure: Chemical structures of potential autophagy-related drugs for SARS-CoV-2 infection
